# 3-deoxy-D-manno-octulosonate 8-phosphate synthase (2-dehydro-3-deoxyphosphooctonate aldolase, kdsA, UniProt P0A715)

Organism: Escherichia coli K-12
EC: 2.5.1.55
Copies in the complex: 4

## Function
Involved in catalytic activity. Synthesis of KDO 8-P which is required for lipid A maturation and cellular growth.

## Reactions catalysed
D-Arabinose 5-phosphate + Phosphoenolpyruvic acid + Water => Phosphate + 3-deoxy-D-manno-octulosonate 8-phosphate